Relations of Homo sapiens GBA3 in Comparative Toxicogenomics Database, through Pathway Commons
Pathway Commons computed the links between genes from records about chemicals. Many just mean that two genes share a chemical or a treatment in the cited papers.

GBA3 is affected by 17beta-estradiol [PMID 20106945]; 2,3,7,8-tetrachlorodibenzodioxine [PMID 20106945]; CGP 52608 [PMID 28238834]; O-methyleugenol [PMID 32234424]; Rosiglitazone [PMID 25572481]; S-(1,2-dichlorovinyl)-L-cysteine [PMID 35811015]; aflatoxin B1 [PMID 20106945, 22100608, 27153756, 30157460]; aldehyde [PMID 25014914]; all-trans-retinoic acid [PMID 33167477]; belinostat [PMID 27188386]; benzo[a]pyrene [PMID 27901495, 32234424]; benzo[e]pyrene [PMID 30157460]; bisphenol A [PMID 31601247]; butanal [PMID 26079696]; cyclosporin A [PMID 20106945, 27989131]; disodium selenite [PMID 18175754]; lipopolysaccharide [PMID 35811015]; methapyrilene [PMID 30157460]; paracetamol [PMID 29067470]; pentanal [PMID 26079696]; perfluorononanoic acid [PMID 32588087]; perfluorooctanoic acid [PMID 32588087]; permethrin [PMID 37047231]; propanal [PMID 26079696]; silicon dioxide [PMID 25895662].
GBA3 is affected by sodium arsenite [PMID 29301061]; troglitazone [PMID 25572481]; valproic acid [PMID 28001369, 29154799].
GBA3 is in a complex with RORA.